Circadian variations in the liver metabolites of medaka (Oryzias latipes)
Circadian variations in the liver metabolites of medaka (Oryzias latipes). Koichi Fujisawa, et al. Sci Rep. 2016;6:20916. PMC4748229, F4

The metabolites are superimposed on metabolite pathway maps of glycolysis, the pentose phosphate pathway, and the tricarboxylic acid (TCA) cycle. All P-values were evaluated using the Student’s t-test. *P < 0.05, **P < 0.01
